PathWhiz transport with no transporter recorded (Caenorhabditis elegans)

LysoPA(20:3(8Z,11Z,14Z)/0:0): Mitochondrial Outer Membrane => Endoplasmic Reticulum Membrane
LysoPA(20:4(5Z,8Z,11Z,14Z)/0:0): Mitochondrial Outer Membrane => Endoplasmic Reticulum Membrane
LysoPA(20:4(8Z,11Z,14Z,17Z)/0:0): Mitochondrial Outer Membrane => Endoplasmic Reticulum Membrane
LysoPA(20:5(5Z,8Z,11Z,14Z,17Z)/0:0): Mitochondrial Outer Membrane => Endoplasmic Reticulum Membrane
PA(18:3(6Z,9Z,12Z)/18:3(9Z,12Z,15Z)): Mitochondrial Outer Membrane => Mitochondrial Inner Membrane
PA(18:3(6Z,9Z,12Z)/20:0): Mitochondrial Outer Membrane => Mitochondrial Inner Membrane
PA(18:3(6Z,9Z,12Z)/20:3(5Z,8Z,11Z)): Mitochondrial Outer Membrane => Mitochondrial Inner Membrane
PA(18:3(6Z,9Z,12Z)/20:3(8Z,11Z,14Z)): Mitochondrial Outer Membrane => Mitochondrial Inner Membrane
PA(18:3(6Z,9Z,12Z)/20:4(5Z,8Z,11Z,14Z)): Mitochondrial Outer Membrane => Mitochondrial Inner Membrane
PA(18:3(6Z,9Z,12Z)/20:4(8Z,11Z,14Z,17Z)): Mitochondrial Outer Membrane => Mitochondrial Inner Membrane
PA(18:3(6Z,9Z,12Z)/20:5(5Z,8Z,11Z,14Z,17Z)): Mitochondrial Outer Membrane => Mitochondrial Inner Membrane
PA(18:3(9Z,12Z,15Z)/18:3(9Z,12Z,15Z)): Mitochondrial Outer Membrane => Mitochondrial Inner Membrane; PE(16:0/16:0): Mitochondrial Inner Membrane => Mitochondrial membrane
PA(18:3(9Z,12Z,15Z)/20:0): Mitochondrial Outer Membrane => Mitochondrial Inner Membrane
PA(18:3(9Z,12Z,15Z)/20:3(5Z,8Z,11Z)): Mitochondrial Outer Membrane => Mitochondrial Inner Membrane
PA(18:3(9Z,12Z,15Z)/20:3(8Z,11Z,14Z)): Mitochondrial Outer Membrane => Mitochondrial Inner Membrane
PA(18:3(9Z,12Z,15Z)/20:4(5Z,8Z,11Z,14Z)): Mitochondrial Outer Membrane => Mitochondrial Inner Membrane
PA(18:3(9Z,12Z,15Z)/20:4(8Z,11Z,14Z,17Z)): Mitochondrial Outer Membrane => Mitochondrial Inner Membrane
PA(18:3(9Z,12Z,15Z)/20:5(5Z,8Z,11Z,14Z,17Z)): Mitochondrial Outer Membrane => Mitochondrial Inner Membrane
PA(20:0/20:0): Mitochondrial Outer Membrane => Mitochondrial Inner Membrane
PA(20:0/20:3(5Z,8Z,11Z)): Mitochondrial Outer Membrane => Mitochondrial Inner Membrane
PA(20:0/20:3(8Z,11Z,14Z)): Mitochondrial Outer Membrane => Mitochondrial Inner Membrane
PA(20:0/20:4(5Z,8Z,11Z,14Z)): Mitochondrial Outer Membrane => Mitochondrial Inner Membrane
PA(20:0/20:4(8Z,11Z,14Z,17Z)): Mitochondrial Outer Membrane => Mitochondrial Inner Membrane
PA(20:0/20:5(5Z,8Z,11Z,14Z,17Z)): Mitochondrial Outer Membrane => Mitochondrial Inner Membrane
PA(20:3(5Z,8Z,11Z)/20:3(5Z,8Z,11Z)): Mitochondrial Outer Membrane => Mitochondrial Inner Membrane
PA(20:3(5Z,8Z,11Z)/20:3(8Z,11Z,14Z)): Mitochondrial Outer Membrane => Mitochondrial Inner Membrane
PA(20:3(5Z,8Z,11Z)/20:4(5Z,8Z,11Z,14Z)): Mitochondrial Outer Membrane => Mitochondrial Inner Membrane
PA(20:3(5Z,8Z,11Z)/20:4(8Z,11Z,14Z,17Z)): Mitochondrial Outer Membrane => Mitochondrial Inner Membrane
PA(20:3(5Z,8Z,11Z)/20:5(5Z,8Z,11Z,14Z,17Z)): Mitochondrial Outer Membrane => Mitochondrial Inner Membrane
PA(20:3(8Z,11Z,14Z)/20:3(8Z,11Z,14Z)): Mitochondrial Outer Membrane => Mitochondrial Inner Membrane
PA(20:3(8Z,11Z,14Z)/20:4(5Z,8Z,11Z,14Z)): Mitochondrial Outer Membrane => Mitochondrial Inner Membrane
PA(20:3(8Z,11Z,14Z)/20:4(8Z,11Z,14Z,17Z)): Mitochondrial Outer Membrane => Mitochondrial Inner Membrane
PA(20:3(8Z,11Z,14Z)/20:5(5Z,8Z,11Z,14Z,17Z)): Mitochondrial Outer Membrane => Mitochondrial Inner Membrane
PA(20:4(5Z,8Z,11Z,14Z)/20:4(5Z,8Z,11Z,14Z)): Mitochondrial Outer Membrane => Mitochondrial Inner Membrane
PA(20:4(5Z,8Z,11Z,14Z)/20:4(8Z,11Z,14Z,17Z)): Mitochondrial Outer Membrane => Mitochondrial Inner Membrane
PA(20:4(5Z,8Z,11Z,14Z)/20:5(5Z,8Z,11Z,14Z,17Z)): Mitochondrial Outer Membrane => Mitochondrial Inner Membrane
PA(20:4(8Z,11Z,14Z,17Z)/20:4(8Z,11Z,14Z,17Z)): Mitochondrial Outer Membrane => Mitochondrial Inner Membrane
PA(20:4(8Z,11Z,14Z,17Z)/20:5(5Z,8Z,11Z,14Z,17Z)): Mitochondrial Outer Membrane => Mitochondrial Inner Membrane
PA(20:5(5Z,8Z,11Z,14Z,17Z)/20:5(5Z,8Z,11Z,14Z,17Z)): Mitochondrial Outer Membrane => Mitochondrial Inner Membrane
α-Linolenic acid: Extracellular Space => Cytoplasm
Linoleic acid: Extracellular Space => Cytoplasm
L-Palmitoylcarnitine: Cytoplasm => Mitochondrial Matrix
Ammonia: Cytoplasm => Mitochondrial Matrix
β-Alanine: Extracellular Space => Cytoplasm
Hydrogen peroxide: Extracellular Space => Blood Vessel
Malic acid: Cytosol => Mitochondrial Intermembrane Space
Oxalacetic acid: Mitochondrial Intermembrane Space => Cytosol
Phytanoyl-CoA: Cytoplasm => Peroxisome (Active)
Pyridoxamine: Extracellular Space => Cytosol
Phytanoyl-CoA: Peroxisome => Cytosol
Hexacosanoyl-CoA : Cytosol => Peroxisome
Adenosine triphosphate: Mitochondrial Outer Membrane => Cytosol
Adenosine diphosphate: Cytosol => Mitochondrial Outer Membrane
Glycerol 3-phosphate: Mitochondrial Intermembrane Space => Cytosol
Dihydroxyacetone phosphate: Mitochondrial Intermembrane Space => Cytosol
Phosphate: Cytosol => Mitochondrial Outer Membrane
2-Ketobutyric acid: Cytosol => Mitochondrion
DHAP(18:0e): Peroxisome => Endoplasmic Reticulum
L-Glutamine: Cytosol => Mitochondrial Matrix
3 Calcium: Extracellular Space => Cytoplasm
Nuclear factor NF-kappa-B p105 subunit: Cytoplasm => Nucleus
an L-1-Phosphatidylserine: Endoplasmic Reticulum Membrane => Mitochondrial Inner Membrane
an L-1-Phosphatidylethanolamine: Endoplasmic Reticulum Membrane <=> Mitochondrial Inner Membrane
PE(16:0/16:0): Mitochondrial Inner Membrane => Mitochondrial membrane
PE(16:0/16:0): Endoplasmic Reticulum Membrane => Mitochondrial membrane
PC(16:0/16:0): Endoplasmic Reticulum Membrane <=> Mitochondrial membrane
PS(16:0/16:0): Endoplasmic Reticulum Membrane => Mitochondrial Inner Membrane
PE(16:0/16:0): Endoplasmic Reticulum Membrane <=> Mitochondrial Inner Membrane
PS(14:0/14:0): Endoplasmic Reticulum Membrane => Mitochondrial Inner Membrane
PE(14:0/14:0): Endoplasmic Reticulum Membrane <=> Mitochondrial Inner Membrane
PS(14:0/i-15:0): Endoplasmic Reticulum Membrane => Mitochondrial Inner Membrane
PE(14:0/i-15:0): Endoplasmic Reticulum Membrane <=> Mitochondrial Inner Membrane
PS(14:0/16:0): Endoplasmic Reticulum Membrane => Mitochondrial Inner Membrane
PE(14:0/16:0): Endoplasmic Reticulum Membrane <=> Mitochondrial Inner Membrane
PS(14:0/16:1(9Z)): Endoplasmic Reticulum Membrane => Mitochondrial Inner Membrane
PE(14:0/16:1(9Z)): Endoplasmic Reticulum Membrane <=> Mitochondrial Inner Membrane
PS(14:0/i-17:0): Endoplasmic Reticulum Membrane => Mitochondrial Inner Membrane
PE(14:0/i-17:0): Endoplasmic Reticulum Membrane <=> Mitochondrial Inner Membrane
PS(14:0/18:0): Endoplasmic Reticulum Membrane => Mitochondrial Inner Membrane
PE(14:0/18:0): Endoplasmic Reticulum Membrane <=> Mitochondrial Inner Membrane
PS(14:0/18:1(9Z)): Endoplasmic Reticulum Membrane => Mitochondrial Inner Membrane
PE(14:0/18:1(9Z)): Endoplasmic Reticulum Membrane <=> Mitochondrial Inner Membrane
PS(14:0/18:1(11Z)): Endoplasmic Reticulum Membrane => Mitochondrial Inner Membrane
PE(14:0/18:1(11Z)): Endoplasmic Reticulum Membrane <=> Mitochondrial Inner Membrane
PS(14:0/18:2(9Z,12Z)): Endoplasmic Reticulum Membrane => Mitochondrial Inner Membrane
PE(14:0/18:2(9Z,12Z)): Endoplasmic Reticulum Membrane <=> Mitochondrial Inner Membrane
PS(14:0/18:3(6Z,9Z,12Z)): Endoplasmic Reticulum Membrane => Mitochondrial Inner Membrane
PE(14:0/18:3(6Z,9Z,12Z)): Endoplasmic Reticulum Membrane <=> Mitochondrial Inner Membrane
PS(14:0/18:3(9Z,12Z,15Z)): Endoplasmic Reticulum Membrane => Mitochondrial Inner Membrane
PE(14:0/18:3(9Z,12Z,15Z)): Endoplasmic Reticulum Membrane <=> Mitochondrial Inner Membrane
PS(14:0/20:0): Endoplasmic Reticulum Membrane => Mitochondrial Inner Membrane
PE(14:0/20:0): Endoplasmic Reticulum Membrane <=> Mitochondrial Inner Membrane
PS(14:0/20:3(5Z,8Z,11Z)): Endoplasmic Reticulum Membrane => Mitochondrial Inner Membrane
PE(14:0/20:3(5Z,8Z,11Z)): Endoplasmic Reticulum Membrane <=> Mitochondrial Inner Membrane
PS(14:0/20:3(8Z,11Z,14Z)): Endoplasmic Reticulum Membrane => Mitochondrial Inner Membrane
PE(14:0/20:3(8Z,11Z,14Z)): Endoplasmic Reticulum Membrane <=> Mitochondrial Inner Membrane
PS(14:0/20:4(5Z,8Z,11Z,14Z)): Endoplasmic Reticulum Membrane => Mitochondrial Inner Membrane
PE(14:0/20:4(5Z,8Z,11Z,14Z)): Endoplasmic Reticulum Membrane <=> Mitochondrial Inner Membrane
PS(14:0/20:4(8Z,11Z,14Z,17Z)): Endoplasmic Reticulum Membrane => Mitochondrial Inner Membrane
PE(14:0/20:4(8Z,11Z,14Z,17Z)): Endoplasmic Reticulum Membrane <=> Mitochondrial Inner Membrane
PS(14:0/20:5(5Z,8Z,11Z,14Z,17Z)): Endoplasmic Reticulum Membrane => Mitochondrial Inner Membrane
PE(14:0/20:5(5Z,8Z,11Z,14Z,17Z)): Endoplasmic Reticulum Membrane <=> Mitochondrial Inner Membrane
PS(i-15:0/i-15:0): Endoplasmic Reticulum Membrane => Mitochondrial Inner Membrane
PE(i-15:0/i-15:0): Endoplasmic Reticulum Membrane <=> Mitochondrial Inner Membrane